Transcription factor: Arx (aristaless related homeobox)
Species: Mus musculus
Database: TRRUST v2
Content: regulatory links found by sentence-based text mining and checked by hand

Activated targets (1):
- Shh (sonic hedgehog signaling molecule): PMID 24968361

Targets, direction not stated (1):
- Kdm5c (lysine demethylase 5C): PMID 23246292
